An enzyme class
Reactions measured:
- UDP-N-acetyl-D-galactosamine + Polypeptide <-> UDP + N-Acetyl-D-galactosaminyl-polypeptide
- Polypeptide + UDP-N-acetyl-alpha-D-galactosamine <-> UDP + N-Acetyl-alpha-D-galactosaminyl-polypeptide

EC 2.4.1.41, polypeptide N-acetylgalactosaminyltransferase (SABIO-RK enzyme)
Other names: UDP-N-acetyl-D-galactosamine:polypeptide N-acetylgalactosaminyl-transferase; protein-UDP acetylgalactosaminyltransferase; UDP-GalNAc:polypeptide N-acetylgalactosaminyl transferase; UDP-N-acetylgalactosamine:kappa-casein polypeptide N-acetylgalactosaminyltransferase; uridine diphosphoacetylgalactosamine-glycoprotein acetylgalactosaminyltransferase; glycoprotein acetylgalactosaminyltransferase; polypeptide-N-acetylgalactosamine transferase; UDP-acetylgalactosamine-glycoprotein acetylgalactosaminyltransferase; UDP-acetylgalactosamine:peptide-N-galactosaminyltransferase; UDP-GalNAc:polypeptide N-acetylgalactosaminyltransferase; UDP-N-acetyl-alpha-D-galactosamine:polypeptide N-acetylgalactosaminyltransferase; UDP-N-acetylgalactosamine-glycoprotein N-acetylgalactosaminyltransferase; UDP-N-acetylgalactosamine-protein N-acetylgalactosaminyltransferase; UDP-N-acetylgalactosamine:polypeptide N-acetylgalactosaminyltransferase; UDP-N-acetylgalactosamine:protein N-acetylgalactosaminyl transferase; ppGalNAc-T
Class: Transferases > Glycosyltransferases > Hexosyltransferases